Pathway figure: Acute and Chronic Regulation of Aldosterone Production
Paper: Acute and Chronic Regulation of Aldosterone Production. Namita Hattangady, et al. Mol Cell Endocrinol. ;350(2):151-162. PMC3253327, F2
Text mining of the figure suggests these Homo sapiens genes: PC, STAR, MC2R
Text mining of the figure suggests these Mus musculus genes: pc, Eh, Star, Mc2r

Caption: AngII binds the AT1 receptor to activate phosphoinositide-specific phospholipase C (PLC)-mediated cleavage of phosphatidylinositol 4,5-bisphosphate (PIP2) to diacylglycerol (DAG) and inositol 1,4,5-trisphosphate (IP3). IP3 binds the IP3R on the endoplasmic reticulum (ER), releasing calcium and raising cytosolic calcium concentrations. AngII also activates, in part through protein kinase C (PKC), phospholipase D (PLD), which hydrolyzes phosphatidylcholine (PC) to phosphatidic acid (PA) which can be metabolized to DAG by lipid phosphate phosphatases. Small increases in extracellular K+ depolarize the glomerulosa cell, activating the voltage-operated L- and T-type calcium channels, increasing calcium influx. Increased intracellular calcium concentration activates calcium/calmodulin-dependent protein kinases I/II (CaMK), as well as PKC isoforms. Both of these pathways can modulate not only StAR phosphorylation, but also expression, likely in part through the StAR promoter binding of cAMP response element binding protein (CREB). The DAG/PKC pathway also activates protein kinase D (PKD) which can likewise phosphorylate (and activate) CREB. DAG can be hydrolyzed by DAG lipase to release arachidonic acid, which can be further metabolized by 12-lipoxygenase to 12-hydroxyeicosatetraenoic acid (12-HETE), which also induces the phosphorylation (and activation) of CREB. ACTH can also mediate aldosterone synthesis through binding to the melanocortin type 2 receptor (MC2R), thus activating through a heterotrimeric Gs protein, adenylate cyclase (AC). AC converts adenosine triphosphate (ATP) to cyclic adenosine monophosphate (cAMP). cAMP activates protein kinase A (PKA) inducing a slow but sustained calcium influx through the L-type calcium channels. PKA also phosphorylates CREB, thereby increasing StAR expression. Cholesterol for aldosterone production arises from cholesteryl ester hydrolase (CEH)-mediated hydrolysis of cholesteryl esters synthesized de novo or obtained from lipoproteins and stored in lipid droplets. Free cholesterol is shuttled to the inner mitochondrial membrane by StAR likely in complex with other cholesterol transport proteins.
